Relations of Homo sapiens oleoyl ethanolamide in HumanCyc, through Pathway Commons
The pairs below are inferred automatically from reactions and complexes. Any citations are for those, not for the pair itself.

oleoyl ethanolamide is used to produce ethanolaminium(1+); oleate.